Gondadotropin secretion enabled by cckbrb Drer
Organism: Danio rerio
Type: Gene Ontology causal activity model
Gene products: cckbrb

Activities:
1. activity of cckbrb [mutant phenotype: PMID 39717899]
   is causally upstream of or within regulation of follicle-stimulating hormone secretion [mutant phenotype: PMID 39717899]
2. activity of cckbrb [mutant phenotype: PMID 39717899]
   is causally upstream of or within regulation of luteinizing hormone secretion [mutant phenotype: PMID 39717899]